hsa-miR-6889-3p
Mus musculus, miRTarBase

Content: experimentally tested microRNA to target interactions; genes are those of the organism named

Weak evidence from HITS-CLIP聽, PMID 24038734 (1):
- Timp3 (tissue inhibitor of metalloproteinase 3)
